(1R,2S)-1-hydroxybutane-1,2,4-tricarboxylate:NAD+ oxidoreductase (decarboxylating)
KEGG reaction R01936

## Equation
Oxaloglutarate <=> 2-Oxoadipate + CO2

## Compounds
- CO2 (C00011, CO2)
- 2-Oxoadipate (C00322, C6H8O5)
- Oxaloglutarate (C05533, C7H8O7)

## Substrate-product pairs
- 2-Oxoadipate / Oxaloglutarate (RC00626)

## Pathways
- 2-Oxocarboxylic acid metabolism (map01210)

## Enzymes
- isocitrate---homoisocitrate dehydrogenase (EC 1.1.1.286)
- homoisocitrate dehydrogenase (EC 1.1.1.87)

## Orthologs
- homoisocitrate dehydrogenase (LYS12, K05824): budding yeast LYS12
- methanogen homoisocitrate dehydrogenase (aksF, K10978)
- isocitrate--homoisocitrate dehydrogenase (HICDH, K17753)

## Comment
- the second step of two-step reaction (see R01934, R04862+R01936)
- following after R04862
